An enzyme

Reaction:
- (2E,6E)-farnesyl diphosphate = gamma-curcumene + diphosphate

Reactions in KEGG:
- trans,trans-Farnesyl diphosphate <=> gamma-Curcumene + Diphosphate (R09894)

Substrates:
- (2E,6E)-farnesyl diphosphate

Products:
- gamma-curcumene; diphosphate

Name of this enzyme: gamma-curcumene synthase
EC 4.2.3.94
Class: Lyases > Carbon-oxygen lyases > Acting on phosphates
Systematic name: (2E,6E)-farnesyl-diphosphate diphosphate-lyase (cyclizing, gamma-curcumene-forming)
Also called: PatTpsA (gene name)

Comment:
- One of five sesquiterpenoid synthases in Pogostemon cablin (patchouli).

Orthologs:
- gamma-curcumene synthase (TPSA, K21933)

History:
- EC 4.2.3.94 created 2012

References:
- Deguerry F et al. The diverse sesquiterpene profile of patchouli, Pogostemon cablin, is correlated with a limited number of sesquiterpene synthases. Arch Biochem Biophys 454:123-36 (2006) PMID:16970904
